BRG1 regulon (part 4 of 4)
Candida albicans SC5314, YEASTRACT+

Systematic name: C1_05140W_A
Product: GATA-type transcription factor BRG1
Targets: 5388 genes: 280 with DNA binding evidence, 5369 with expression evidence, 261 with both
Sign: positive means that the factor raises the gene's expression

C4_01230C_A, C4_01240C_A, C4_01280C_A, C4_01290W_A, C4_01310W_A, C4_01430C_A, C4_01510W_A, C4_01710C_A, C4_01720C_A, C4_01760W_A, C4_01800W_A, C4_01840C_A, C4_01860C_A, C4_01930C_A, GPI14, C4_02240C_A, C4_02330C_A, C4_02340W_A, C4_02510W_A, C4_02520C_A, C4_02570C_A, C4_02660W_A, C4_02690W_A, C4_02740W_A, C4_02930W_A,
C4_03000C_A, C4_03090W_A, C4_03170W_A, C4_03200C_A, C4_03230C_A, C4_03290W_A, C4_03410W_A, C4_03460C_A, C4_03480C_A, C4_03490C_A, C4_03600C_A, C4_03730C_A, C4_03780C_A, C4_03880W_A, C4_03950C_A, C4_03960W_A, C4_04020C_A, C4_04250W_A, C4_04300C_A, C4_04380C_A, C4_04440W_A, C4_04560C_A, C4_04620C_A, C4_04760C_A, C4_04950W_A,
C4_05440C_A, C4_05580C_A, C4_05790W_A, C4_05800C_A, C4_05820W_A, C4_05970W_A, C4_06440C_A, TCA17, C4_06470W_A, C4_06640C_A, C4_06660W_A, C4_07040W_A, C4_07060W_A, C4_07140W_A, C4_07240W_A, C4_07260W_A, C5_00130C_A, C5_00170W_A, C5_00310C_A, C5_00320W_A, C5_00380W_A, C5_00400C_A, C5_00510W_A, C5_00530W_A, C5_00600C_A,
C5_00780C_A, C5_00790C_A, C5_00800C_A, SET5, C5_01070C_A, C5_01090C_A, C5_01230C_A, C5_01260W_A, C5_01290C_A, C5_01590W_A, C5_02010C_A, C5_02040W_A, C5_02070C_A, C5_02190C_A, C5_02200W_A, C5_02330W_A, OPY1, SRG1, C5_02520W_A, C5_02590C_A, C5_02680W_A, C5_02690W_A, C5_02810W_A, C5_02820C_A, C5_03030W_A,
C5_03040W_A, C5_03290C_A, C5_03300C_A, C5_03430W_A, C5_03510C_A, C5_03550W_A, C5_03570W_A, C5_03710C_A, C5_03800W_A, C5_03870C_A, C5_03880C_A, CSU52, C5_03930C_A, C5_03960W_A, C5_04180W_A, C5_04380C_A, C5_04390C_A, C5_04420W_A, C5_04540C_A, C5_04940W_A, C5_05000C_A, C5_05040W_A, C5_05060C_A, C5_05210W_A, C5_05360C_A,
C6_00080C_A, RHT1, C6_00170C_A, C6_00260W_A, C6_00270W_A, OCT1, C6_00380C_A, C6_00490W_A, C6_00800C_A, C6_00810C_A, C6_00890W_A, C6_01400W_A, C6_01560W_A, C6_01870C_A, C6_01940W_A, C6_02020C_A, C6_02090C_A, C6_02210W_A, C6_02230W_A, C6_02330W_A, C6_02410W_A, C6_02420W_A, C6_02550W_A, C6_02650C_A, C6_02790C_A,
C6_02880W_A, C6_03090W_A, C6_03370W_A, C6_03380W_A, C6_03550C_A, C6_03800C_A, C6_03990C_A, C6_04060W_A, C6_04070C_A, C6_04140C_A, C6_04150W_A, C6_04400W_A, C6_04410C_A, C6_04420W_A, C6_04480C_A, C7_00030W_A, C7_00040C_A, C7_00060C_A, C7_00070C_A, C7_00190W_A, C7_00230W_A, C7_00260C_A, C7_00270W_A, C7_00310C_A, C7_00350C_A,
C7_00410C_A, C7_00430W_A, CTR9, C7_00880C_A, C7_00910C_A, C7_00920C_A, KEX1, C7_01020C_A, C7_01150W_A, C7_01210C_A, C7_01230C_A, C7_01380W_A, C7_01390W_A, C7_01490W_A, C7_01500W_A, C7_01510W_A, C7_01600W_A, C7_01610W_A, C7_01650W_A, C7_01660C_A, C7_02010C_A, C7_02160W_A, C7_02210W_A, C7_02220C_A, C7_02430C_A,
C7_02600C_A, C7_02610C_A, C7_02780W_A, C7_02850W_A, C7_02920W_A, C7_02930C_A, C7_03150W_A, C7_03160W_A, C7_03200C_A, C7_03280C_A, C7_03380W_A, C7_03400C_A, C7_03480W_A, C7_03500W_A, C7_03760W_A, C7_04160W_A, SYF2, CAG1, CAN1, CAN2, CAN3, CAP1, CAP4, CAR1, CBF1,
CBP1, CBR1, CCC2, CDA2, CDC10, CDC11, CDC12, CDC19, CDC20, CDC28, CDC34, CDC4, CDC42, CDC5, CDC50, CDC6, CDG1, CEF3, CET1, CFL11, CFL4, CFL5, CHK1, CHL4, CHO1,
CHR1, CHS1, CHS3, CHT1, CHT2, CHT3, CIT1, CLB2, CLG1, CLN3, CNH1, CNT, COI1, COX11, COX17, COX19, COX5, COX9, CPH2, CRC1, CRH11, CRH12, CRK1, CRZ1, CR_00040C_A,
CR_00090C_A, CR_00110W_A, NGS1, CR_00270C_A, CR_00280C_A, CR_00290W_A, CR_00460C_A, VHR1, CR_01420W_A, CR_01670W_A, CR_01720W_A, CR_01770C_A, BIO4, CR_01950W_A, FRK1, CR_02300C_A, CR_02320W_A, CR_02340W_A, CR_02460W_A, CR_02470W_A, CR_02500W_A, CR_02510W_A, CR_02660C_A, CR_02890C_A, ATG13,
CR_02970C_A, CR_03020C_A, CR_03130W_A, CR_03190C_A, CR_03230W_A, CR_03240C_A, CR_03250C_A, CR_03260W_A, VHT1, CR_03310C_A, CR_03350C_A, CR_03360W_A, CR_03400W_A, CR_03410W_A, CR_03430W_A, CR_03700C_A, CR_03730C_A, CR_03780C_A, CR_03840C_A, CR_03870W_A, TAF12L, CR_04220C_A, CR_04310C_A, CR_04490C_A, CR_04500C_A,
CR_04600W_A, CR_04610C_A, CR_04620C_A, CR_04680C_A, CR_04730W_A, CR_04820W_A, CR_04850C_A, CR_04860C_A, CR_04980C_A, BIR1, SAP155, CR_05130C_A, CR_05330W_A, CR_05450C_A, CR_05500C_A, CR_05540C_A, CR_05550C_A, CR_05580C_A, CR_05710C_A, CR_05760C_A, CR_05770W_A, CR_05900W_A, CR_05960W_A, CR_05970C_A, CR_06040W_A,
CR_06060W_A, CR_06070W_A, CR_06100C_A, CR_06140W_A, CR_06270W_A, CR_06570C_A, CR_06580W_A, ICE2, CR_06980W_A, CR_07220C_A, CR_07230W_A, CR_07300W_A, CR_07320C_A, CR_07460C_A, CR_07540C_A, CR_07670W_A, CR_07680C_A, CR_07700W_A, CR_07760W_A, CR_07820W_A, CR_07830C_A, CR_07840C_A, CR_07870W_A, CR_07910C_A, CR_07920W_A,
CR_08050C_A, CR_08080W_A, CR_08110W_A, CR_08140W_A, CR_08270W_A, CR_08280W_A, CR_08310C_A, CR_08330W_A, CR_08400C_A, CR_08440W_A, CR_08450C_A, UBC9, CR_08640C_A, CR_08650C_A, CR_08830W_A, CR_08900C_A, CR_08920W_A, CR_09010C_A, CR_09050C_A, CR_09060W_A, CR_09070C_A, CR_09190C_A, UBC7, CR_09350C_A, CR_09440C_A,
PRP4, STU2, CR_09530C_A, CR_09560C_A, CR_09570W_A, CR_09580C_A, CR_09590W_A, CR_09610C_A, CR_09620C_A, CR_09700W_A, CR_09750C_A, GNP2, CR_09940W_A, CR_10000C_A, CR_10020C_A, CR_10040W_A, CR_10060W_A, PPP1, CR_10380C_A, CR_10400W_A, CR_10460W_A, CR_10600C_A, CR_10770W_A, SMD1, CSA1,
CSA2, CSE4, CSP1, CSP2, CTA24, CTA7, CTM1, CTR1, CUE5, CUP1, CUP2, CWC22, CWH43, CWH8, CWT1, CYB5, CYC3, CYS3, DAD3, DAL1, DAO2, DBF4, DBR1, DCC1, DCK1,
DDR48, DES1, DFI1, DIP5, DNA2, DOT5, DPM1, DRE2, DUN1, DUR1,2, DUR3, EAP1, EBP1, ECE1, ECI1, ECM3, ECM33, ECM331, ECM7, EHD3, EHT1, EMC9, EPL1, ERG1, ERG10,
ERG11, ERG13, ERG2, ERG25, ERG251, ERG26, ERG27, ERG3, ERG4, ERG5, ERG6, ERG7, ERG9, ESA1, EST1, EXG2, EXM2, EXO70, FAA2, FAD2, FAS1, FAS2, FAV2, FBA1, FCY2,
FDH1, FEN1, FEN12, FET31, FET34, FET99, FGR13, FGR2, FGR23, FGR29, FGR34, FGR41, FGR46, FLO9, FLU1, FOX2, FOX3, FRE3, FRE30, FRE7, FRP1, FRP2, FRP3, FTR1, FUM12,
GAC2, GAL1, GAL4, GAP4, GAT1, GCA1, GCA2, GCD6, GCN3, GCN4, GCR3, GCS1, GCV2, GDH3, GDI1, GDT1, GFA1, GIG1, GIS2, GIT1, GIT2, GIT3, GIT4, GLC7, GLE1,
GLK1, GLK4, GLN3, GLN4, GLO3, GNP1, GPA2, GPH1, GPM1, GPM2, GPR1, GPX2, GRE3, GRF10, GRR1, GRX3, GTR1, GTT1, GTT13, GUK1, HAL21, HAL22, HAP3, HAP31, HAP43,
HAS1, HCR1, HDA1, HEM1, HEM13, HET1, HEX1, HEX3, HFL2, HGC1, HGT16, HGT19, HGT5, HGT6, HHF1, HHF22, HHT1, HHT2, HHT21, HIP1, HIT1, HMO1, HNM1, BIO5, HOF1,
HOM2, HPC2, HPD1, HPT1, HRR25, HST1, HTA1, HTA2, HTA3, HTS1, HWP1, HXK2, HYR1, HYR3, IAH1, IDI1, IFA14, IFE1, IFE2, IFF3, IFF5, IFF9, IFM1, IFM3, IFR1,
IFR2, IFU5, IHD1, ILS1, ILV6, INO1, INT1, IRA2, IRO1, ISN1, ISU1, ITR1, JEN2, KAR4, KCH1, KEL1, KEX2, KIN3, KIP2, KIP4, KTI11, LAG1, LAT1, LEU2, LEU3,
LEU5, LIP2, LIP3, LIP9, LMO1, LPI9, LRO1, LSP1, LTE1, LTP1, MAK21, MAL2, MAL31, MAS1, MCD1, MCM1, MSC7, MDH1-1, MDL1, MED8, MED9, MEP1, MEP2, MET1, MET10,
MET14, MET28, MEU1, MHP1, MIM1, MIS11, MIT1, MKK2, MLC1, MLS1, MNN10, MNN15, MNN2, MNN24, MNN26, MOB1, MOB2, MON2, MP65, MPP10, MRP17, MRPL19, MRPL33, MRR1, MRS4,
MRV2, MRV3, MRV4, MRV5, MRV6, MRV8, MSB1, MSB2, MSF1, MSH3, MSH6, MSN5, MSO1, MSS51, MSW1, MTLALPHA1, MTLALPHA2, MUQ1, MVB12, MYO1, NAB3, NAD5, NAM7, NAN1, NAR1,
NAT2, NAT4, NBP35, NCP1, NCS2, NDH51, NDT80, NMA111, NOP10, NOP14, NOP8, NPL4, NPL6, NRP1, NUO1, OFD1, OFR1, OLE1, OLE2, OP4, OPI1, OPI3, OPT2, OPT4, OPT6,
ORC3, ORM1, OSM1, OYE2, OYE23, PAM16, PBS2, PCK1, PDC12, PDE2, PDK2, PDR16, PDR17, PDS5, PDX1, PDX3, PEA2, PEX13, PEX4, PEX5, PFK1, PFK26, PFY1, PGA1, PGA10,
PGA11, PGA13, PGA14, PGA15, PGA17, PGA18, PGA23, PGA25, PGA30, PGA32, PGA33, PGA34, PGA38, PGA4, PGA44, PGA45, PGA46, PGA48, PGA54, PGA55, PGA56, PGA59, PGA61, PGA7, PGM2,
PHO112, PHO113, PHO114, PHO13, PHO23, PHO4, PHO84, PHO85, PHO88, PHR1, PIN3, PLB4.5, PLB5, PLD1, PMM1, POB3, POT1-2, POX18, PPS1, PRB1, PRM1, PRO1, PRP22, PRR2, PRS5,
PRX1, PRY1, PSA2, PTC4, PTC8, PTH1, PTK2, PTP1, PTP3, PUT1, PUT2, PXA1, PXP2, QDR1, RAD14, RAD51, RAD52, RAX1, RBF1, RBT4, RBT5, RCA1, RCT1, RDH54, RDI1,
RDN18, RDN5, RER2, RFC5, RFX2, RHD2, RHD3, RHO1, RHO2, RHO3, RIA1, RIB1, RIB3, RIM1, RIM13, RIM8, RMT2, RNH35, RNR1, RNR21, RNR22, RNY11, ROM2, RPC10, RPC19,
RPC31, RPF1, RPL10, RPL16A, RPL20B, RPL24A, RPL29, RPL40B, RPO41, RPS28B, RPS4A, RRD1, RRN3, RRNL, RRNS, RSN1, RSR1, RTA2, RVB2, SAC7, SAH1, SAL6, SAM2, SAM50, SAP2,
SAP30, SAP5, SAP8, SCO1, SCS7, SCT1, SCW11, SCW4, SDS22, SDS24, SEC13, SEC4, SEC62, SEC65, SEC9, SEF1, SEF2, SEN1, SEO1, SEP7, SER33, SES1, SET3, SFH5, SGA1,
SGD1, SGO1, SGS1, SHE3, SHM1, SIN3, SIR2, SIT1, SIZ1, SKN1, SKN7, SLC1, SLD1, SLN1, SLR1, SMC3, SMF3, SMM1, SNF7, SNG3, SNG4, SNM1, SNZ1, SOD5, SOL1,
SPB1, SPE2, SPF1, SPL1, SPO7, SPT14, SPT23, SPT5, SPT6, SRB1, SRR1, SSA2, SSH1, SSK1, SSN6, SSN8, SSU1, SSY1, SSY5, STB3, STD1, STF2, STP2, STR2, STT3,
SUA71, SUA72, SUN41, SUR2, SVF1, SWI4, SWR1, TAF19, TAR1, TBP1, TEC1, TES15, TFB3, TGL99, THI13, TIF5, TIM13, TIM17, TIM22, TIM44, TIM54, TLO10, TLO34, TLO4, TLO7,
TLO9, TNA1, TOK1, TOM6, TOM70, TOR1, TOS1, TPI1, TPM2, TPO4, TPS1, TRK1, TRP1, TRR1, TRY3, TRY6, TSA1, TSA1B, TSM1, TSR1, TUB1, TUB2, TUP1, TYE7, TYS1,
UAP1, UBC15, UBI4, UCF1, UEC1, UGA6, UGP1, UME6, UPC2, URA6, URA7, UTP9, UTR2, VAC8, VAM3, VAN1, VAS1, VID21, VPS21, VPS35, VRG4, VTC4, WOR3, WRS1, WSC2,
XYL2, YAF9, YCG1, YCK2, YHB1, YHB4, YHB5, YHM1, YKE2, YKT6, YME1, YNK1, YPS7, YPT53, YTA6, YTH1, YVC1, ZCF15, ZCF16, ZCF2, ZCF20, ZCF23, ZCF27, ZCF28, ZCF3,
ZCF30, ZCF39, ZCF6, ZSF1, tD(GUC)7, tE(UUC)1, tE(UUC)3, tE(UUC)4, tF(GAA)1, tF(GAA)4, tG(UCC)2, tL(AAG)1, tL(CAA)1, tL(CAA)4, tP(UGG)2, tR(CCU)1, tS(AGA)1, tS(CAG)1, tS(GCU)2, tS(UGA)3, tV(AAC)3, tV(AAC)5

RNA-seq analysis - WT vs TF Deletion (indirect evidence; PMID 39078139). Strain SC5314. Condition: Grown overnight in 5 mL YPD at 30 °C, then inoculated into RPMI-1640 for biofilm-like conditions (OD600 = 0.5; 37 °C, static, sealed vials, 30 h). Transcription factor gene deletion. Genes negatively regulated (1734):
ABD1, ABZ1, ACE2, ACP1, ADE12, ADE17, ADE5,7, ADE6, ADP1, AGT1, AGE2, AGP2, AGP3, AHA1, AHP1, AKR1, ALG1, ALK2, ALK8, ALP1, AMO1, AMO2, ANB1, ANP1, AOX1,
APC1, APE2, APG7, APL5, APN1, APR1, AQY1, ARA1, ARC15, ARC18, ARE2, ARG1, ARG11, ARG2, ARG3, ARG4, ARG5,6, ARG8, ARO3, ARO80, ARP2, ARP4, ARX1, ASH1, ASR1,
ASR2, ATF1, ATO5, ATP18, AVT1, BAT21, BET2, BFA1, BIO32, BLM3, BMT3, BMT7, BRN1, BRO1, BUD21, BUD22, BUD23, BUD5, BUD6, BUL4, BZZ1, C1_00030C_A, C1_00160C_A, C1_00330C_A, C1_00410C_A,
C1_00470C_A, C1_00530C_A, C1_00570C_A, C1_00630W_A, C1_00820W_A, TRI1, C1_00970W_A, C1_01040W_A, C1_01150C_A, C1_01160C_A, C1_01210W_A, C1_01340C_A, C1_01360C_A, C1_01460W_A, C1_01470W_A, C1_01490W_A, C1_01530C_A, C1_01590C_A, C1_01610C_A, C1_01750W_A, C1_01820C_A, C1_01900C_A, C1_01930W_A, C1_02020W_A, C1_02090C_A,
C1_02380C_A, C1_02390W_A, C1_02440C_A, C1_02450C_A, C1_02490C_A, C1_02500W_A, C1_02650W_A, MNN44, C1_02720W_A, C1_02740C_A, C1_02780W_A, C1_02800W_A, C1_02830W_A, C1_02900C_A, ATG17, C1_02960C_A, C1_03050W_A, TCB3, C1_03140W_A, C1_03150C_A, C1_03170C_A, C1_03180W_A, C1_03240W_A, C1_03260W_A, C1_03270W_A,
C1_03400W_A, C1_03430W_A, SIP3, C1_03460C_A, C1_03510C_A, C1_03630W_A, C1_03660W_A, C1_03690W_A, C1_03790C_A, C1_03830C_A, C1_03840W_A, C1_03910C_A, C1_03920C_A, NUE2, C1_03990W_A, C1_04030W_A, C1_04120C_A, C1_04160C_A, C1_04200C_A, RPN13, C1_04340C_A, C1_04510W_A, C1_04530C_A, C1_04560W_A, C1_04640W_A,
C1_04700C_A, C1_04710C_A, C1_04850C_A, C1_04860W_A, C1_04940C_A, C1_04960C_A, C1_04990C_A, C1_05010C_A, C1_05220C_A, C1_05250W_A, C1_05280W_A, C1_05370C_A, C1_05400C_A, C1_05610W_A, C1_05660C_A, C1_05670W_A, C1_05750C_A, C1_05800C_A, C1_05830W_A, C1_05930C_A, C1_05990C_A, C1_06120C_A, C1_06350W_A, C1_06390W_A, C1_06400C_A,
C1_06410W_A, C1_06440C_A, C1_06510C_A, C1_06530C_A, C1_06540C_A, C1_06560W_A, C1_06590C_A, C1_06660W_A, C1_06670W_A, C1_06720C_A, C1_06750W_A, C1_06760C_A, C1_06770W_A, C1_06800W_A, C1_06910C_A, C1_07050C_A, RTT102, C1_07090C_A, C1_07390W_A, C1_07440W_A, C1_07570C_A, C1_07590C_A, C1_07690C_A, C1_07790C_A, C1_07820W_A,
ECO1, C1_08040W_A, NUO4, C1_08080C_A, OSH2, C1_08530W_A, C1_08830C_A, C1_08840W_A, C1_08900W_A, PPR13, C1_09000W_A, C1_09020W_A, C1_09060C_A, C1_09070W_A, C1_09240C_A, C1_09280W_A, C1_09310C_A, C1_09340C_A, C1_09520C_A, C1_09540W_A, C1_09570W_A, C1_09610W_A, C1_09620C_A, C1_09750W_A, C1_09950C_A,
C1_09980C_A, C1_10090C_A, C1_10140C_A, C1_10170W_A, C1_10230C_A, C1_10250C_A, C1_10280C_A, C1_10310W_A, C1_10330C_A, C1_10350C_A, C1_10360C_A, C1_10410W_A, C1_10500W_A, C1_10630C_A, TCB1, C1_10690W_A, C1_10730W_A, C1_10950C_A, C1_10970W_A, C1_11000C_A, C1_11020W_A, C1_11090C_A, C1_11150W_A, C1_11290W_A, C1_11300C_A,
C1_11370C_A, C1_11410C_A, C1_11560C_A, C1_11600W_A, C1_11610C_A, C1_11910W_A, C1_11920W_A, C1_11930W_A, C1_11970C_A, CWP419, C1_12090C_A, C1_12180C_A, C1_12240C_A, C1_12350W_A, C1_12400C_A, C1_12440W_A, C1_12540W_A, C1_12630C_A, C1_12660W_A, C1_12670C_A, C1_12680W_A, C1_12710C_A, RIB7, C1_12910W_A, C1_12920C_A,
C1_13260W_A, C1_13270W_A, C1_13280C_A, C1_13390W_A, C1_13430C_A, C1_13590W_A, C1_13600W_A, C1_13650C_A, C1_13720W_A, C1_13770C_A, ATG12, C1_14030W_A, APL1, C1_14050C_A, C1_14060W_A, C1_14270W_A, RPN11, C1_14470W_A, C1_14480W_A, C1_14550C_A, C1_14560C_A, C1_14580C_A, C2_00180C_A, C2_00190C_A, C2_00390C_A,
C2_00400C_A, C2_00410C_A, C2_00490W_A, C2_00510W_A, C2_00550W_A, C2_00620C_A, C2_00630C_A, C2_00730C_A, C2_00810C_A, C2_00820W_A, C2_00840W_A, C2_00860C_A, C2_00870W_A, C2_00880W_A, C2_00890W_A, C2_01220W_A, C2_01310W_A, RPN9, ENT2, C2_01490C_A, C2_01500W_A, C2_01540W_A, C2_01630W_A, C2_01680C_A, C2_01720C_A,
C2_01730W_A, C2_01820C_A, C2_01860C_A, C2_01900C_A, C2_01920C_A, C2_02020W_A, C2_02090W_A, C2_02260W_A, C2_02360C_A, C2_02410W_A, C2_02420C_A, VAM6, C2_02490C_A, C2_02500W_A, C2_02520W_A, C2_02550C_A, C2_02700C_A, ECS3, MUD2, ERI1, C2_02910W_A, BNA31, C2_02960C_A, C2_03110W_A, C2_03140C_A,
C2_03170W_A, C2_03260W_A, C2_03340W_A, C2_03360W_A, C2_03410W_A, C2_03550C_A, MNN42, C2_03700W_A, MNN41, C2_03800C_A, C2_03830W_A, SMX2, C2_03900C_A, C2_03910C_A, C2_04080W_A, C2_04110W_A, C2_04120C_A, C2_04130W_A, C2_04170C_A, C2_04320W_A, CWR1, C2_04380C_A, C2_04410W_A, C2_04440W_A, C2_04520C_A,
C2_04570W_A, C2_04730W_A, C2_04770W_A, C2_04850C_A, C2_05020W_A, C2_05080C_A, C2_05160C_A, C2_05330C_A, C2_05350C_A, C2_05390C_A, C2_05490W_A, C2_05520W_A, C2_05560W_A, C2_05640W_A, C2_05670C_A, C2_05750W_A, C2_05760C_A, C2_05800C_A, C2_05810W_A, C2_05830C_A, C2_05840W_A, C2_05960C_A, C2_06080C_A, C2_06260W_A, YHC1,
C2_06520C_A, C2_06620W_A, C2_06650C_A, C2_06660W_A, C2_06780C_A, C2_06800C_A, C2_06850W_A, C2_06890C_A, C2_07000W_A, C2_07020C_A, C2_07040W_A, SNF12, C2_07110C_A, C2_07360W_A, C2_07410W_A, C2_07430C_A, C2_07440C_A, C2_07510W_A, C2_07550W_A, C2_07610C_A, C2_07620W_A, C2_07630C_A, C2_07640W_A, C2_07740W_A, C2_07760W_A,
C2_07790C_A, C2_07920W_A, C2_08160C_A, C2_08170W_A, C2_08180C_A, YCK22, C2_08450W_A, C2_08460C_A, C2_08530C_A, C2_08540C_A, C2_08720W_A, C2_08830W_A, FPK1, RPN12, C2_08990C_A, C2_09030W_A, C2_09160W_A, C2_09250W_A, C2_09480W_A, C2_09500W_A, C2_09560C_A, C2_09590C_A, C2_09620W_A, C2_09690C_A, C2_09810C_A,
C2_09820W_A, C2_09930W_A, C2_09960W_A, C2_10050W_A, PPR7, C2_10120W_A, ECS1, C2_10470C_A, C2_10650W_A, C2_10670W_A, C2_10740C_A, ORC2, C2_10810W_A, C2_10850C_A, C3_00050C_A, C3_00270C_A, C3_00360W_A, C3_00380C_A, C3_00410C_A, C3_00510W_A, C3_00530C_A, C3_00660W_A, C3_00680C_A, C3_00830C_A, C3_00910W_A,
C3_00950C_A, NDU1, C3_01050C_A, C3_01170W_A, C3_01180C_A, C3_01210C_A, C3_01220W_A, C3_01230C_A, C3_01280W_A, C3_01340W_A, C3_01420C_A, C3_01430W_A, C3_01540W_A, C3_01560W_A, C3_01570W_A, C3_01610W_A, C3_01680C_A, C3_01900C_A, PMP3, C3_01950C_A, C3_02020W_A, C3_02080W_A, C3_02120W_A, C3_02140C_A, C3_02340W_A,
C3_02350W_A, C3_02360C_A, C3_02390W_A, C3_02670W_A, C3_02760C_A, C3_02920W_A, BET5, C3_03070W_A, C3_03110W_A, C3_03130C_A, C3_03330C_A, C3_03380W_A, C3_03410C_A, C3_03430C_A, C3_03440C_A, C3_03470W_A, C3_03510C_A, PHB12, C3_03680W_A, C3_03740W_A, C3_03760W_A, C3_03830W_A, C3_03840C_A, C3_04170W_A, C3_04360W_A,
C3_04370C_A, C3_04410C_A, C3_04420W_A, C3_04450C_A, C3_04700W_A, C3_04730C_A, C3_04790W_A, C3_04800C_A, C3_04810C_A, C3_04970C_A, C3_05060W_A, C3_05090C_A, C3_05110W_A, C3_05140C_A, C3_05160C_A, C3_05250C_A, C3_05300C_A, C3_05320W_A, C3_05380W_A, C3_05410W_A, C3_05430W_A, C3_05510W_A, C3_05800W_A, C3_05850W_A, C3_05860C_A,
C3_06040W_A, C3_06050C_A, C3_06110C_A, C3_06170C_A, C3_06260C_A, C3_06350W_A, C3_06440W_A, C3_06530W_A, C3_06600C_A, C3_06630W_A, C3_06680C_A, C3_06860C_A, C3_06970W_A, C3_06990W_A, C3_07100C_A, C3_07120W_A, C3_07170C_A, C3_07380W_A, C3_07630C_A, C3_07650C_A, RAD4, C3_07670W_A, C3_07760C_A, C3_07900C_A, C3_07910W_A,
C3_07920W_A, C4_00170W_A, C4_00290C_A, C4_00320C_A, C4_00420C_A, C4_00700C_A, C4_00740W_A, C4_00750C_A, YPP1, C4_00860C_A, C4_01020C_A, C4_01090C_A, C4_01120C_A, C4_01130C_A, C4_01140C_A, C4_01460C_A, C4_01470W_A, C4_01560C_A, C4_01650C_A, C4_01660W_A, TAP42, ATG11, C4_01830C_A, C4_02080W_A, C4_02090C_A,
C4_02110W_A, C4_02190C_A, C4_02200C_A, C4_02210W_A, HQD2, C4_02260C_A, PRE7, SLX4, C4_02620C_A, C4_02700W_A, C4_02850W_A, C4_02880C_A, C4_02950C_A, C4_02960W_A, C4_03050C_A, DNF3, C4_03130W_A, C4_03140C_A, C4_03150W_A, C4_03160C_A, C4_03190W_A, C4_03300C_A, C4_03320W_A, C4_03370C_A, C4_03400W_A,
C4_03530W_A, C4_03560W_A, C4_03580W_A, C4_03680C_A, C4_03700W_A, C4_03720C_A, C4_03760W_A, C4_03770W_A, C4_03810W_A, C4_03830W_A, C4_03850W_A, C4_03860C_A, C4_03920W_A, C4_03930C_A, C4_03960W_A, C4_04010W_A, C4_04090C_A, C4_04140W_A, C4_04180C_A, C4_04190C_A, C4_04200C_A, C4_04510W_A, C4_04600C_A, C4_04650W_A, C4_04670C_A,
C4_04720W_A, C4_04750W_A, C4_04810C_A, C4_04990C_A, C4_05010W_A, C4_05160C_A, C4_05180C_A, C4_05230C_A, C4_05400C_A, C4_05590W_A, SEG1, C4_05650W_A, C4_05730W_A, C4_05810W_A, C4_05850C_A, C4_05870C_A, C4_06040W_A, C4_06140C_A, C4_06160W_A, C4_06210C_A, C4_06230C_A, C4_06280C_A, C4_06290W_A, C4_06630C_A, C4_06650W_A,
C4_06680C_A, C4_06690C_A, C4_06710W_A, C4_06770W_A, C4_06790W_A, RVB1, C4_06840W_A, MNN46, C4_07010C_A, C4_07020C_A, BRR2, C5_00090C_A, C5_00100C_A, C5_00140C_A, C5_00250C_A, C5_00260W_A, C5_00330C_A, EIP1, C5_00550C_A, DNF2, C5_00610C_A, C5_00620W_A, C5_00750C_A, C5_00760W_A, C5_00920W_A,
C5_01160C_A, C5_01170W_A, C5_01190W_A, C5_01200W_A, C5_01310W_A, C5_01350W_A, C5_01410C_A, C5_01420W_A, C5_01430C_A, C5_01530C_A, C5_01610W_A, C5_01710C_A, C5_01730W_A, C5_01870W_A, C5_01880C_A, C5_01890W_A, INP54, C5_01930W_A, RIB2, C5_02110W_A, C5_02210W_A, PRE4, C5_02280C_A, C5_02310C_A, C5_02350C_A,
C5_02360C_A, BUD32, C5_02450W_A, C5_02480W_A, C5_02500C_A, C5_02510C_A, C5_02560C_A, C5_02660C_A, C5_02730C_A, HIR2, C5_02830W_A, SPT8, SNU66, C5_03100C_A, C5_03170C_A, C5_03260C_A, C5_03440W_A, C5_03470C_A, C5_03480C_A, C5_03490C_A, C5_03670C_A, C5_03690W_A, C5_03730W_A, C5_03780C_A, C5_03830C_A,
C5_03840W_A, C5_03940C_A, C5_03980W_A, C5_04030W_A, C5_04050W_A, C5_04150C_A, C5_04260W_A, C5_04290C_A, C5_04300C_A, C5_04310W_A, C5_04330W_A, C5_04360C_A, C5_04470C_A, C5_04480C_A, C5_04610W_A, C5_04710W_A, C5_04840C_A, C5_04870W_A, C5_04900C_A, C5_04910W_A, C5_04950C_A, C5_04960W_A, C5_04980W_A, C5_04990W_A, C5_05070W_A,
C5_05140W_A, C5_05180W_A, PSY4, C5_05440C_A, C5_05510C_A, C6_00230W_A, C6_00240C_A, C6_00250W_A, C6_00360C_A, C6_00430C_A, C6_00500C_A, C6_00560W_A, C6_00640C_A, C6_00690W_A, C6_00710W_A, C6_00760W_A, C6_00900C_A, AIP5, C6_01020W_A, C6_01040C_A, C6_01200W_A, C6_01210W_A, C6_01300W_A, C6_01340C_A, C6_01370W_A,
C6_01380C_A, C6_01420C_A, C6_01470W_A, C6_01490C_A, C6_01550C_A, C6_01620W_A, GBU1, C6_01750C_A, C6_01850W_A, C6_01890C_A, C6_01950C_A, C6_02030C_A, C6_02110W_A, C6_02150C_A, C6_02180W_A, C6_02190C_A, C6_02280W_A, C6_02310W_A, C6_02350C_A, C6_02430W_A, C6_02450W_A, C6_02480W_A, C6_02530C_A, C6_02560W_A, C6_02620C_A,
VPS9, C6_02640C_A, C6_02720C_A, C6_02900C_A, C6_02940C_A, C6_02950C_A, C6_02960W_A, C6_02970C_A, C6_03050C_A, C6_03150C_A, C6_03180C_A, EMF1, C6_03210C_A, C6_03220W_A, C6_03320W_A, C6_03330C_A, C6_03390W_A, C6_03520C_A, CCZ1, C6_03590C_A, C6_03600C_A, C6_03620C_A, C6_03740W_A, C6_03780C_A, C6_03880W_A,
C6_03910C_A, C6_03950C_A, C6_04080W_A, C6_04190C_A, C6_04470C_A, C6_04530C_A, C7_00010C_A, C7_00120W_A, C7_00160C_A, C7_00250C_A, C7_00300W_A, C7_00340C_A, C7_00580C_A, C7_00590W_A, C7_00790W_A, C7_00810W_A, C7_00830C_A, C7_00840C_A, C7_00850W_A, C7_01030C_A, C7_01040C_A, C7_01190W_A, C7_01270C_A, C7_01280C_A, C7_01320W_A,
C7_01480W_A, C7_01570C_A, C7_01740C_A, MCP1, C7_01960W_A, C7_01990C_A, C7_02090C_A, C7_02100W_A, C7_02170C_A, C7_02310C_A, C7_02340C_A, C7_02470C_A, C7_02480W_A, C7_02520W_A, C7_02530C_A, C7_02550C_A, C7_02560W_A, C7_02660C_A, C7_02670W_A, C7_02960C_A, C7_03030W_A, C7_03260C_A, C7_03310W_A, C7_03370C_A, C7_03400C_A,
C7_03460W_A, C7_03470W_A, C7_03560W_A, C7_03580C_A, C7_03640C_A, C7_03650W_A, C7_03680W_A, C7_03690W_A, C7_03780C_A, C7_03820C_A, C7_03830C_A, C7_03840W_A, C7_03850W_A, C7_03880C_A, C7_03970C_A, C7_04000W_A, SSQ1, C7_04260W_A, C7_04280C_A, CAF16, CAS1, CAS4, CAT1, CCC1, CCE1,
CCP1, CDC23, CDC37, CDC45, CDC48, CDC53, CDC55, CDC68, CDC73, CDH1, CDL1, CDS1, CEM1, CFL1, CFL2, CGT1, CHC1, CHS7, CHT4, CIC1, CIRT4B, CIS2, CLB4, CMD1, CNS1,
COF1, COQ5, CPA1, CPA2, CPP1, CPY1, CRM1, CRN1, CRP1, CR_00010C_A, CR_00220W_A, CR_00350W_A, CR_00370W_A, CR_00470W_A, CR_00530W_A, CR_00570W_A, CR_00670C_A, CR_00690C_A, CR_00700W_A, CR_00710C_A, CR_00720W_A, CR_00810W_A, CR_00820C_A, CR_00830W_A, CR_00840C_A,
CR_00910W_A, PRP40, CR_01080W_A, TAF10, CR_01170W_A, CR_01220W_A, CR_01260W_A, CR_01320C_A, CR_01380W_A, CR_01410C_A, CR_01550C_A, CR_01600C_A, PRP24, CR_01810C_A, CR_01820W_A, CR_02030C_A, CR_02260C_A, CR_02380C_A, CR_02410W_A, CR_02420W_A, CR_02430C_A, CR_02550C_A, CR_02590C_A, CR_02620C_A, CR_02630C_A,
CR_02700W_A, CR_02770C_A, CR_02930W_A, CR_02940C_A, CR_03000C_A, DOM34, CR_03180W_A, CR_03200C_A, CR_03330W_A, CR_03470W_A, CR_03530W_A, CR_03580C_A, CR_03620C_A, CR_03760W_A, CR_03860C_A, CR_03930C_A, CR_03940W_A, CR_03950W_A, CR_03960C_A, CR_04020C_A, CR_04110W_A, CR_04150W_A, CR_04170W_A, ARP5, CR_04240C_A,
CR_04300W_A, CR_04330W_A, CR_04350C_A, CR_04390C_A, CR_04410W_A, CR_04450C_A, CR_04560C_A, INO80, CR_04750W_A, CR_04760C_A, CR_04880W_A, CR_05010W_A, CR_05160C_A, CR_05200C_A, CR_05700C_A, CR_05750W_A, VPS75, CR_05980W_A, CR_06030C_A, CR_06230W_A, CR_06250W_A, CR_06260W_A, CR_06290C_A, CR_06330C_A, CR_06450W_A,
CR_06500C_A, CR_06510W_A, CR_06550C_A, CR_06620W_A, CR_06680C_A, CR_06690C_A, CR_06820W_A, CR_06840W_A, CR_06920W_A, ORC5, CR_06970C_A, CR_07030C_A, CR_07160C_A, CR_07310W_A, CR_07350W_A, SMB1, CR_07640C_A, CR_07660C_A, DBP6, CR_07780W_A, CR_07850W_A, CR_08130W_A, CR_08170C_A, CR_08200C_A, CR_08350W_A,
CR_08410W_A, CR_08500W_A, CR_08520C_A, CR_08620C_A, CR_08880C_A, CR_08940W_A, CR_09090C_A, CR_09140C_A, CR_09150W_A, CR_09230C_A, CR_09310W_A, CR_09390C_A, CR_09410W_A, CR_09490W_A, CR_09670C_A, CR_09740W_A, CR_09990W_A, CR_10120C_A, CR_10170C_A, CR_10190C_A, CR_10200W_A, CR_10230W_A, CR_10260W_A, CR_10280W_A, CR_10420W_A,
VPS3, CR_10630W_A, CR_10640W_A, CSH1, CSH3, CSI2, CSP37, CTA1, CTA26, CTA3, CTF1, CTF18, CTP1, CWC22, CWH8, CYB2, CYC1, CYP1, CYP5, CYR1, CZF1, DAK2, DAL4, DAL8, DAO1,
DBP7, DBP8, DCK2, DDC1, DEF1, DEM1, DIM1, DIP2, DIT1, DLD1, DLD2, DOA1, DOA4, DOT1, DOT5, DRS1, DSE1, DSL1, DUR32, DUR4, DUR7, EAF3, EAF6, ECM15, ECM17,
ECM18, ECM25, ECM29, ECM4, ECM42, EDC3, EFH1, ELA1, EMP70, ENA2, ENA21, END3, ENG1, ENO1, ENP2, ERB1, ERD1, ERF1, ERG8, ERO1, ETR1, EXO84, FAA2-1, FAB1, FCA1,
FCR1, FET3, FET33, FGR10, FGR17, FGR24, FGR27, FGR43, FGR50, FKH2, FMO1, FMO2, FMP45, FOX3, FPG1, FRE10, FRE9, FUM11, FUN12, FUR1, FUR4, GAD1, GAP5, GAR1, GCD1,
GCN2, GCN5, GDA1, GDB1, GEA2, GIM5, GIR2, GLC3, GLE2, GLO1, GLO2, GLR1, GLT1, GLX3, GND1, GNP3, GOA1, GPI19, GPT1, GPX1, GPX3, GRP1, GSG1, GSL1, GSL2,
GST2, GTT11, GUP1, GUS1, GVP36, GYP1, GYP8, GZF3, HAL9, HAM1, HAP41, HAP42, HAP5, HAT1, HCA4, HEM15, HEM4, HGH1, HGT13, HGT14, HGT16, HGT18, HGT7, HIS5, HIS7,
HLJ1, HMT1, HNM4, HOC1, HOL2, HOM3, HOS1, HRK1, HRQ2, HRT1, HRT2, HSM3, HSP12, HSP30, HST2, HSX11, HXT5, HYR4, HYU1, IDH1, IFA4, IFD6, IFF8, IFI3, IFK2,
ILV3, IML1, IPK2, ISC1, IST1, ISW2, ISY1, JAB1, JEM1, JEN1, JIP5, KAR5, KEM1, KGD1, KIS2, KNS1, KRE30, KRR1, KTI12, KTR2, KTR4, LAC1, LAP3, LAP4, LAS1,
LEM3, LEU1, LEU4, LIG4, LIP1, LIP5, LKH1, LSM6, LTV1, LYP1, LYS12, LYS14, LYS142, LYS144, MAD2, MAF1, MAK5, MAM33, MCI4, MCR1, MED10, MED14, MED15, MED16, MED17,
MED20, MED21, MED4, MED7, MEF2, MFALPHA, MIA40, MIH1, MIR1, MLH3, MMS21, MNN21, MNN26, MNN4, MNN45, MNS1, MNT4, MODF, MRE11, MRF1, MRP2, MRS2, MRS7, MSI3, MSN4,
MSS11, MSS116, MSU1, MTG2, MTR10, MTR2, MTW1, MUB1, MUM2, MUP1, MYO5, NAG3, NAM2, NAT5, NCR1, NDE1, NEP1, NGG1, NHX1, NIF3, NIP7, NIT3, NOC2, NOC4, NOG1,
NOP13, NOP15, NOP4, NOP6, NOT4, NOT5, NRG1, NSA1, NSP1, NTF2, NTG1, NUP159, NUP82, NUP84, OAC1, OBPA, OBPALPHA, OCA1, OCA6, OPT1, OPT5, OPT7, OPT8, OPY2, ORC4,
ORF298, OXR1, OYE22, PAD1, PAN3, PAPALPHA, PBP2, PCL1, PCL5, PCL7, PCT1, PDA1, PDB1, PDC2, PEL1, PEP1, PEP3, PEP7, PET127, PEX1, PEX17, PEX19, PEX2, PEX7, PEX8,
PGA22, PGA41, PGA43, PGA53, PGI1, PGK1, PHB1, PHHB, PHO87, PHO91, PIKALPHA, PIL1, PIN4, PIR1, PKH2, PLC1, PNC1, PNG2, PNP1, POP2, POT1, POX1-3, PPR1, PR26, PRA1,
PRC2, PRC3, PRE1, PRE10, PRE2, PRE3, PRE5, PRE6, PRE8, PRE9, PRM9, PRN1, PRN4, PRP13, PRP3, PRP39, PRP45, PSF2, PST2, PSY2, PTC2, PTC6, PTR3, PUP1, PUP2,
PUP3, PUS4, PUS7, QDR1, RAD10, RAD2, RAD23, RAD3, RAD7, RAD9, RAM1, RAM2, RAS2, RAT1, RAV2, RBE1, RBT7, RFC3, RCK2, RCL1, RCN1, RCY1, REI1, RFC1, RFG1,
RGS2, RGT1, RHB1, RHD1, RIC1, RIM2, RIM20, RIM9, RIX7, RME1, RMS1, ROD1, RPB4, RPC53, RPD31, RPG1A, RPL7, RPL82, RPM2, RPN1, RPN10, RPN2, RPN3, RPN4, RPN5,
RPN6, RPN8, RPP1, RPT1, RPT4, RPT5, RPT6, RRP15, RRP42, RRP6, RSM22, RTA3, RTF1, RTG1, RTT101, RVS162, RXT3, SAC3, SAC6, SAM35, SAM51, SAP1, SAP98, SAP99, SAS10,
SAS3, SBA1, SCL1, SCR1, SCT2, SDA1, SDC1, SDH2, SDH4, SEC20, SEC22, SEC5, SEC7, SEC8, SEN2, SER1, SET2, SET6, SFL1, SGD1, SGE1, SHE9, SHM2, SHP1, SIM1,
SIT4, SKI3, SKN2, SKO1, SLA1, SLA2, SLF1, SLP2, SLU7, SLY41, SMI1B, SMP2, SNF2, SNF5, SNO1, SNU114, SNX4, SOD1, SOD2, SOD3, SOL3, SOU1, SPA2, SPB4, SPE1,
SPO11, SPP1, SPR28, SPR3, SPT10, SPT7, SRB9, SRP101, SSC1, SSD1, SSF1, SSP96, SSU72, STE13, STE18, STE23, STP1, STP4, SUB2, SUL2, SUV3, SWC4, SWD1, SWD3, SYS3,
TAC1, TAF60, TCP1, TDH3, TEA1, TEP1, TFA1, TFC4, TFS1, THI4, THI6, THR4, TIF4631, TIP1, TIP120, TIP20, TKL1, TLO11, TLO13, TLO16, TLO8, TOM1, TPK2, TPO2, TPO3,
TPO5, TPT1, TRM12, TRM9, TRP99, TRX2, TRY5, TSC2, TTR1, TYR1, UBA1, UBP6, UFE1, UGA1, UGA11, UGA2, UGA3, UGT51C1, UME1, URA3, URA4, URA5, URE2, USO1, USO6,
UTP18, UTP21, UTP4, UTP5, VID27, VMA13, VMA22, VPS13, VPS15, VPS16, VPS2, VPS22, VPS23, VPS24, VPS33, VPS34, VPS35, VPS36, VPS4, VPS41, VPS53, VPS70, VPS8, VRP1, VTI1,
WAR1, WH11, WOR2, WSC4, XOG1, XUT1, YBN5, YBP1, YCF1, YCP4, YDC1, YIM1, YMC2, YMX6, YOR1, YOX1, YSA1, YVH1, YWP1, ZCF11, ZCF13, ZCF14, ZCF18, ZCF24, ZCF25,
ZCF29, ZCF38, ZCF5, ZCF8, ZCF9, ZPR1, ZRT101, ZRT2, ZWF1
